Glycan: (Gal)3
KEGG glycan G00830

Properties
* Mass: 504.4
* Composition: (Gal)3

Comment
* Same as: C07283

Cross-references
* CCSD
* :
* 8744
* 10089
* 10542
* 12366
* 14462
* 15031
* 15032
* 15033
* 17039
* 19406
* 19702
* 21568
* 22027
* 22932
* GlyTouCan:
* G94952MX
* JCGGDB:
* JCGG-STR008318
